SYBU (Homo sapiens): relations recorded in Comparative Toxicogenomics Database
Pathway Commons computed the links between genes from records about chemicals. Many just mean that two genes share a chemical or a treatment in the cited papers.

SYBU has its expression controlled by EGF [PMID 24758408]; ESR1 [PMID 19059307]; ESR2 [PMID 19059307]; NOG [PMID 27188386]; PIK3CA [PMID 20453058]; PPARA [PMID 19710929]; TGFB1 [PMID 30165855].
SYBU is affected by 17beta-estradiol [PMID 17404688, 19619570, 20404318, 20660070, 24758408, 25321415 and 2 more]; 2,3,7,8-tetrachlorodibenzodioxine [PMID 19619570, 20106945, 22298810, 26232522, 28922406, 32109520]; 2-methylcholine [PMID 21179406]; 4,4'-sulfonyldiphenol [PMID 27685785]; Arsenic [PMID 25304211]; N(alpha)-methyl-L-tryptophan [PMID 31054353]; N-nitrosodiethylamine [PMID 21527772]; Resveratrol [PMID 19167446]; T-2 toxin [PMID 31863870]; aflatoxin B1 [PMID 27153756]; all-trans-retinoic acid [PMID 23724009]; atrazine [PMID 22378314, 31315571]; avobenzone [PMID 31016361]; benzo[a]pyrene [PMID 27901495, 32234424]; bisphenol A [PMID 31601247]; calcitriol [PMID 16002434]; copper(II) sulfate [PMID 19549813]; coumestrol [PMID 19167446]; cyclosporin A [PMID 20106945]; deoxynivalenol [PMID 31863870]; dioxygen [PMID 26516004]; dorsomorphin [PMID 27188386]; formaldehyde [PMID 20655997, 27664576]; fulvestrant [PMID 31601247]; gallic acid [PMID 34408198].
SYBU is affected by hydrogen peroxide [PMID 20044591]; hydroquinone [PMID 31256213]; lead(0) [PMID 28903495]; mercury dibromide [PMID 26272509, 27188386]; methylmercury chloride [PMID 28001369]; phenylmercury acetate [PMID 26272509, 27188386]; pirinixic acid [PMID 19710929]; progesterone [PMID 17404688, 20660070, 21540246]; quercetin [PMID 21632981]; raloxifene hydrochloride [PMID 19059307]; silicon dioxide [PMID 25351596]; sodium arsenite [PMID 28595984, 34032870]; sunitinib [PMID 31533062]; tamoxifen [PMID 19059307]; trichostatin A [PMID 24935251, 26272509, 27188386]; urethane [PMID 28818685]; valproic acid [PMID 17292431, 23179753, 24383497, 24935251, 25979313, 26272509 and 3 more]; zoledronic acid [PMID 24714768].